# Grik3
Organism: Mus musculus
Protein name: Glutamate receptor ionotropic, kainate 3

Ligands in cell-cell communication lists:
- Glu (made or released through Gls+Slc17a6+Slc17a7+Slc17a8): listed by NeuronChatDB; Neurotransmitter
- L-Glutamic acid: listed by MEBOCOST; metabolite receptor
- Slc17a6+Gls: listed by CellChatDB v2; Glutamate signalling; non-protein signaling; PMID 24155668, 14612154
- Slc17a6+Gls2: listed by CellChatDB v2; Glutamate signalling; non-protein signaling; PMID 24155668, 14612154
- Slc17a7+Gls: listed by CellChatDB v2; Glutamate signalling; non-protein signaling; PMID 24155668, 14612154
- Slc17a7+Gls2: listed by CellChatDB v2; Glutamate signalling; non-protein signaling; PMID 24155668, 14612154
- Slc17a8+Gls: listed by CellChatDB v2; Glutamate signalling; non-protein signaling; PMID 24155668, 14612154
- Slc17a8+Gls2: listed by CellChatDB v2; Glutamate signalling; non-protein signaling; PMID 24155668, 14612154
- Slc1a1+Gls: listed by CellChatDB v2; Glutamate signalling; non-protein signaling; PMID 24155668, 14612154
- Slc1a1+Gls2: listed by CellChatDB v2; Glutamate signalling; non-protein signaling; PMID 24155668, 14612154
- Slc1a2+Gls: listed by CellChatDB v2; Glutamate signalling; non-protein signaling; PMID 24155668, 14612154
- Slc1a2+Gls2: listed by CellChatDB v2; Glutamate signalling; non-protein signaling; PMID 24155668, 14612154
- Slc1a3+Gls: listed by CellChatDB v2; Glutamate signalling; non-protein signaling; PMID 24155668, 14612154
- Slc1a3+Gls2: listed by CellChatDB v2; Glutamate signalling; non-protein signaling; PMID 24155668, 14612154
- Slc1a6+Gls: listed by CellChatDB v2; Glutamate signalling; non-protein signaling; PMID 24155668, 14612154
- Slc1a6+Gls2: listed by CellChatDB v2; Glutamate signalling; non-protein signaling; PMID 24155668, 14612154
- Slc1a7+Gls: listed by CellChatDB v2; Glutamate signalling; non-protein signaling; PMID 24155668, 14612154
- Slc1a7+Gls2: listed by CellChatDB v2; Glutamate signalling; non-protein signaling; PMID 24155668, 14612154